Reaction: H(+) [side 1] + ADP [side 1] + aeruginosin 98-b [side 1] + phosphate [side 1] = ATP [side 1] + aeruginosin 98-b [side 2] + H2O [side 1]
Mass and charge balanced. Transport between compartments.
Compounds:
- H(+) (MNXM1; mnx:PROTON), H, charge 1, SMILES [H+]
- ADP (MNXM40333; chebi:456216), C10H12N5O10P2, charge -3, SMILES NC1=NC=NC2=C1N=CN2[C@@H]1O[C@H](COP(=O)([O-])OP(=O)([O-])[O-])[C@@H](O)[C@H]1O
- aeruginosin 98-b (MNXM40381; metacycM:CPD-10378), C29H46N6O9S, charge 0, SMILES CC[C@@H](C)[C@@H](NC(=O)[C@H](O)CC1=CC=C(O)C=C1)C(=O)N1[C@H](C(=O)NCCCCN=C(N)N)C[C@@H]2CC[C@@H](OS(=O)(=O)O)C[C@@H]21
- phosphate (MNXM9; chebi:43474), HO4P, charge -2, SMILES [H]OP(=O)([O-])[O-]
- ATP (MNXM3; chebi:30616), C10H12N5O13P3, charge -4, SMILES NC1=NC=NC2=C1N=CN2[C@@H]1O[C@H](COP(=O)([O-])OP(=O)([O-])OP(=O)([O-])[O-])[C@@H](O)[C@H]1O
- H2O (WATER; mnx:WATER), H2O, charge 0, SMILES [H]O[H]

The same reaction in each source database:
- ModelSEED: H2O [inside] + ATP [inside] + aeruginosin 98-b [outside] = ADP [inside] + Phosphate [inside] + H+ [inside] + aeruginosin 98-b [inside]

Names: oligopeptide-transporting ATPase; 3.6.3.23-RXN.ce.metaexp.CPD-10378_CPD-10378; ATP phosphohydrolase (oligopeptide-importing); oligopeptide permease
EC numbers: 3.6.3.23 (Transferred entry: 7.4.2.6)
Source identifiers: ModelSEED rxn18601
MetaNetX MNXR174914
